Sodium Benzoate
Homo sapiens, Comparative Toxicogenomics Database, MeSH D020160

Sodium Benzoate results in increased expression of protein:
- ACHE, PLA2G15, PLA2G4C, PTGS2 (PMID 30154464)
- BCL2L11 (PMID 29565269)
- GDNF (PMID 31119595)

Sodium Benzoate results in increased expression of mRNA:
- CNTF (PMID 26399250)
- GDNF (PMID 31119595)

Sodium Benzoate results in increased activity of protein:
- CASP3 (PMID 29565269)

Sodium Benzoate results in decreased activity of protein:
- ESR1 (PMID 22562034)

Sodium Benzoate affects the localization of protein:
- RELA (PMID 29565269)

Interactions in context:
- Sodium Benzoate inhibits the reaction [[DAO protein results in increased activity of AHR protein] which results in increased expression of CYP1A1 mRNA] (PMID 19860415)
- 3-(4-methylphenylsulfonyl)-2-propenenitrile affects the reaction [Sodium Benzoate results in increased expression of BCL2L11 protein] (PMID 29565269)
- 3-(4-methylphenylsulfonyl)-2-propenenitrile affects the reaction [Sodium Benzoate results in increased activity of CASP3 protein] (PMID 29565269)
- Sodium Benzoate inhibits the reaction [Asbestos, Amosite results in increased activity of CASP3 protein] (PMID 11329530)
- Sodium Benzoate inhibits the reaction [Asbestos, Amosite results in increased activity of CASP9 protein] (PMID 12540492)
- Sodium Benzoate inhibits the reaction [Lipopolysaccharides results in increased expression of CCL2 mRNA] (PMID 36849798)
- Sodium Benzoate inhibits the reaction [TNF protein results in increased expression of CCL2 mRNA] (PMID 36849798)
- N-(2-(4-bromocinnamylamino)ethyl)-5-isoquinolinesulfonamide inhibits the reaction [Sodium Benzoate results in increased expression of CNTF protein] (PMID 26399250)
- Sodium Benzoate results in increased expression of and results in increased secretion of CNTF protein (PMID 26399250)
- CREB1 protein promotes the reaction [Sodium Benzoate results in increased expression of GDNF mRNA] (PMID 31119595)
- HNMT gene SNP affects the susceptibility to [6-hydroxy-5-((p- sulfophenyl)azo)-2-naphthalenesulfonic acid disodium salt co-treated with azo rubin S co-treated with quinoline yellow co-treated with Allura Red AC Dye co-treated with Sodium Benzoate] (PMID 20551163)
- HNMT gene SNP affects the susceptibility to [6-hydroxy-5-((p- sulfophenyl)azo)-2-naphthalenesulfonic acid disodium salt co-treated with azo rubin S co-treated with Tartrazine co-treated with ponceau 4R co-treated with Sodium Benzoate] (PMID 20551163)
- [Sodium Benzoate co-treated with MBP protein] results in decreased expression of IFNG mRNA (PMID 27611715)
- [Sodium Benzoate co-treated with MBP protein] results in decreased expression of IFNG protein (PMID 27611715)
- Sodium Benzoate inhibits the reaction [Lipopolysaccharides results in increased expression of IL1B mRNA] (PMID 36849798)
- Sodium Benzoate inhibits the reaction [TNF protein results in increased expression of IL1B mRNA] (PMID 36849798)
- [Sodium Benzoate co-treated with MBP protein] results in increased expression of IL4 mRNA (PMID 27611715)
- [Sodium Benzoate co-treated with MBP protein] results in increased expression of IL4 protein (PMID 27611715)
- Sodium Benzoate promotes the reaction [Lipopolysaccharides results in increased phosphorylation of MAPK8 protein] (PMID 36849798)
- Sodium Benzoate inhibits the reaction [Tetradecanoylphorbol Acetate results in increased expression of MSR1 mRNA] (PMID 9614211)
- Sodium Benzoate inhibits the reaction [Tetradecanoylphorbol Acetate results in increased expression of MSR1 mRNA alternative form] (PMID 9614211)
- 3-(4-methylphenylsulfonyl)-2-propenenitrile inhibits the reaction [Sodium Benzoate affects the localization of RELA protein] (PMID 29565269)
- Sodium Benzoate inhibits the reaction [Lipopolysaccharides results in increased expression of RELB mRNA] (PMID 36849798)
- Sodium Benzoate inhibits the reaction [Lipopolysaccharides results in increased expression of RELB protein] (PMID 36849798)
- Sodium Benzoate inhibits the reaction [TNF protein results in increased expression of RELB mRNA] (PMID 36849798)
- SLC6A3 gene SNP affects the susceptibility to [6-hydroxy-5-((p- sulfophenyl)azo)-2-naphthalenesulfonic acid disodium salt co-treated with azo rubin S co-treated with quinoline yellow co-treated with Allura Red AC Dye co-treated with Sodium Benzoate] (PMID 20551163)
- SLC6A3 gene SNP affects the susceptibility to [6-hydroxy-5-((p- sulfophenyl)azo)-2-naphthalenesulfonic acid disodium salt co-treated with azo rubin S co-treated with Tartrazine co-treated with ponceau 4R co-treated with Sodium Benzoate] (PMID 20551163)
- Sodium Benzoate inhibits the reaction [Lipopolysaccharides results in increased expression of TNF mRNA] (PMID 36849798)
- Sodium Benzoate inhibits the reaction [TNF protein results in increased expression of TNF mRNA] (PMID 36849798, 36849798)
- Sodium Benzoate inhibits the reaction [Asbestos, Amosite results in increased expression of TP53 mRNA] (PMID 16357363)

Effects on cell and tissue processes:
- [Phytic Acid co-treated with Sodium Benzoate] inhibits the reaction [Asbestos, Amosite results in increased apoptotic process], in Lung, Cell Line, Tumor (PMID 11329530)
- Sodium Benzoate inhibits the reaction [Asbestos, Amosite results in increased apoptotic process], in Lung, Cell Line, Tumor (PMID 11329530)
- Sodium Benzoate inhibits the reaction [Hydrogen Peroxide results in increased apoptotic process], in Lung, Cell Line, Tumor (PMID 11329530)
- [[Food Preservatives results in increased abundance of Sodium Benzoate] which co-treated with Food Coloring Agents] affects behavior (PMID 17825405)
- [HNMT gene SNP affects the susceptibility to [6-hydroxy-5-((p- sulfophenyl)azo)-2-naphthalenesulfonic acid disodium salt co-treated with azo rubin S co-treated with quinoline yellow co-treated with Allura Red AC Dye co-treated with Sodium Benzoate]] which affects behavior (PMID 20551163)
- [HNMT gene SNP affects the susceptibility to [6-hydroxy-5-((p- sulfophenyl)azo)-2-naphthalenesulfonic acid disodium salt co-treated with azo rubin S co-treated with Tartrazine co-treated with ponceau 4R co-treated with Sodium Benzoate]] which affects behavior (PMID 20551163)
- [SLC6A3 gene SNP affects the susceptibility to [6-hydroxy-5-((p- sulfophenyl)azo)-2-naphthalenesulfonic acid disodium salt co-treated with azo rubin S co-treated with quinoline yellow co-treated with Allura Red AC Dye co-treated with Sodium Benzoate]] which affects behavior (PMID 20551163)
- [SLC6A3 gene SNP affects the susceptibility to [6-hydroxy-5-((p- sulfophenyl)azo)-2-naphthalenesulfonic acid disodium salt co-treated with azo rubin S co-treated with Tartrazine co-treated with ponceau 4R co-treated with Sodium Benzoate]] which affects behavior (PMID 20551163)
- Sodium Benzoate inhibits the reaction [Amphotericin B results in increased Fc-gamma receptor signaling pathway involved in phagocytosis], in Neutrophils (PMID 3049672)
- Sodium Benzoate inhibits the reaction [LTF protein results in increased Fc-gamma receptor signaling pathway involved in phagocytosis], in Monocytes (PMID 3049672)
- Sodium Benzoate inhibits the reaction [Phorbol Esters results in increased Fc-gamma receptor signaling pathway involved in phagocytosis], in Neutrophils (PMID 3049672)
- SIRT2 protein inhibits the reaction [[Sodium Benzoate results in increased histone modification] which results in increased peptidyl-lysine modification], in HEK293 Cells (PMID 30154464)
- Sodium Benzoate results in increased histone modification, in Hep G2 Cells (PMID 30154464)
- Sodium Benzoate results in increased histone modification, in HEK293 Cells (PMID 30154464)
- [Sodium Benzoate results in increased histone modification] which results in increased peptidyl-lysine modification, in Hep G2 Cells (PMID 30154464)
- [Sodium Benzoate results in increased histone modification] which results in increased peptidyl-lysine modification, in HEK293 Cells (PMID 30154464)
- [[Sodium Benzoate results in increased histone modification] which results in increased peptidyl-lysine modification] which results in increased expression of H1-4 protein modified form, in Hep G2 Cells (PMID 30154464)
- [[Sodium Benzoate results in increased histone modification] which results in increased peptidyl-lysine modification] which results in increased expression of H2AC18 protein modified form, in Hep G2 Cells (PMID 30154464)
- [[Sodium Benzoate results in increased histone modification] which results in increased peptidyl-lysine modification] which results in increased expression of H2AC25 protein modified form, in Hep G2 Cells (PMID 30154464)
- [[Sodium Benzoate results in increased histone modification] which results in increased peptidyl-lysine modification] which results in increased expression of H2AC4 protein modified form, in Hep G2 Cells (PMID 30154464)
- [[Sodium Benzoate results in increased histone modification] which results in increased peptidyl-lysine modification] which results in increased expression of H2BC10 protein modified form, in Hep G2 Cells (PMID 30154464)
- [[Sodium Benzoate results in increased histone modification] which results in increased peptidyl-lysine modification] which results in increased expression of H2BC5 protein modified form, in Hep G2 Cells (PMID 30154464)
- [[Sodium Benzoate results in increased histone modification] which results in increased peptidyl-lysine modification] which results in increased expression of H3C13 protein modified form, in Hep G2 Cells (PMID 30154464)
- [[Sodium Benzoate results in increased histone modification] which results in increased peptidyl-lysine modification] which results in increased expression of H4C1 protein modified form, in Hep G2 Cells (PMID 30154464)
- Sodium Benzoate results in increased negative regulation of mitotic cell cycle, in Lymphocytes (PMID 26706697)
- Sodium Benzoate results in increased positive regulation of apoptotic process, in HCT116 Cells (PMID 29565269)
- Sodium Benzoate inhibits the reaction [Asbestos, Amosite affects regulation of mitochondrial membrane potential], in Lung, Cell Line, Tumor (PMID 12540492)
- Sodium Benzoate inhibits the reaction [[Lipopolysaccharides results in increased activity of RELA protein] which results in increased sequence-specific DNA binding], in THP-1 Cells (PMID 36849798)
- Sodium Benzoate inhibits the reaction [[Lipopolysaccharides results in increased activity of RELB protein] which results in increased sequence-specific DNA binding], in THP-1 Cells (PMID 36849798)
